SCN10A (Homo sapiens): relations recorded in HumanCyc
The pairs below are inferred automatically from reactions and complexes. Any citations are for those, not for the pair itself.

SCN10A catalyses a step that follows the step catalysed by ATP1A1 [PMID 1309946, 1325650, 2430951, 2477373, 2559024, 2838329 and 51 more]; ATP1A2 [PMID 1309946, 1325650, 2430951, 2477373, 2559024, 2838329 and 51 more]; ATP1A3 [PMID 1309946, 1325650, 2430951, 2477373, 2559024, 2838329 and 51 more]; ATP1A4 [PMID 1309946, 1325650, 2430951, 2477373, 2559024, 2838329 and 51 more]; ATP1B1 [PMID 1309946, 1325650, 2430951, 2477373, 2559024, 2838329 and 51 more]; ATP1B2 [PMID 1309946, 1325650, 2430951, 2477373, 2559024, 2838329 and 51 more]; ATP1B3 [PMID 1309946, 1325650, 2430951, 2477373, 2559024, 2838329 and 51 more]; FXYD2 [PMID 1309946, 1325650, 2430951, 2477373, 2559024, 2838329 and 51 more]; NKAIN1; NKAIN2; NKAIN3; NKAIN4; SLC24A2; SLC24A3; SLC24A4; SLC24A5; SLC8A1; SLC8A2.
SCN10A catalyses a step that precedes the step catalysed by ATP1A1 [PMID 1309946, 1325650, 2430951, 2477373, 2559024, 2838329 and 51 more]; ATP1A2 [PMID 1309946, 1325650, 2430951, 2477373, 2559024, 2838329 and 51 more]; ATP1A3 [PMID 1309946, 1325650, 2430951, 2477373, 2559024, 2838329 and 51 more]; ATP1A4 [PMID 1309946, 1325650, 2430951, 2477373, 2559024, 2838329 and 51 more]; ATP1B1 [PMID 1309946, 1325650, 2430951, 2477373, 2559024, 2838329 and 51 more]; ATP1B2 [PMID 1309946, 1325650, 2430951, 2477373, 2559024, 2838329 and 51 more]; ATP1B3 [PMID 1309946, 1325650, 2430951, 2477373, 2559024, 2838329 and 51 more]; FXYD2 [PMID 1309946, 1325650, 2430951, 2477373, 2559024, 2838329 and 51 more]; NKAIN1; NKAIN2; NKAIN3; NKAIN4; SLC24A2; SLC24A3; SLC24A4; SLC24A5 [PMID 1309946, 1325650, 7720699, 8626462, 8987816, 9037075 and 41 more]; SLC8A1; SLC8A2.
SCN10A controls transport of the chemical sodium(1+) [PMID 1309946, 1325650, 7720699, 8626462, 8987816, 9037075 and 38 more].